MNXR188651: Phosphatidylglycerol synthase (C16:0,C19:0)

Reaction: CMP (MNXM1103302) + Phosphatidylglycerophosphate (hexadecanoyl, tuberculostearoyl, C16:0, C19:0) (MNXM92564) = Cdp diacylglycerol (C16:0, C19:0) (MNXM3560) + sn-glycerol 3-phosphate (MNXM66)
Not balanced or not checked.
Compounds:
- CMP (MNXM1103302; chebi:60377), C9H12N3O8P, charge -2, SMILES NC1=NC(=O)N([C@@H]2O[C@H](COP(=O)([O-])[O-])[C@@H](O)[C@H]2O)C=C1
- Phosphatidylglycerophosphate (hexadecanoyl, tuberculostearoyl, C16:0, C19:0) (MNXM92564; biggM:pgp160190)
- Cdp diacylglycerol (C16:0, C19:0) (MNXM3560; biggM:cdpc16c19g)
- sn-glycerol 3-phosphate (MNXM66; chebi:57597), C3H7O6P, charge -2, SMILES O=P([O-])([O-])OC[C@H](O)CO

The same reaction in each source database:
- BiGG PGSA160190 (Phosphatidylglycerol synthase (C16:0,C19:0)): CMP C9H12N3O8P + H+ + Phosphatidylglycerophosphate (hexadecanoyl, tuberculostearoyl, C16:0, C19:0) = Glycerol 3-phosphate + Cdp diacylglycerol (C16:0, C19:0)
- ModelSEED rxn10694 (Phosphatidylglycerol synthase (C16:0,C19:0); PGSA160190): Glycerol-3-phosphate + cdp diacylglycerol (C16:0, C19:0) = CMP + Phosphatidylglycerophosphate (hexadecanoyl, tuberculostearoyl, C16:0, C19:0)
